Text mining of the figure suggests these Homo sapiens genes: CASP14, CASP3, CASP7, CASP4, CASP5, CASP2, CASP10, CASP8, CASP1, CASP6, CASP12, CASP9

Caption: ORF57 protein cycle. KSHV ORF57 features an intrinsically disordered N-terminal domain and a highly structured C-terminal domain. This protein is translated initially as a monomeric protein and undergoes N-terminal phosphorylation by host CKII or other kinases. The monomeric form of ORF57 is subjected to cleavage by caspase-7 or degradation via the proteasomal pathway. Two phosphorylated monomeric ORF57 proteins dimerize through C-terminal α-helix 7, resulting in the formation of an ORF57 homodimer. ORF57 homodimers interact with cellular protein-RNA complexes to exert various functions of ORF57 or otherwise are subject to caspase digestion.
Paper: Stability of Structured Kaposi's Sarcoma-Associated Herpesvirus ORF57 Protein Is Regulated by Protein Phosphorylation and Homodimerization. Vladimir Majerciak, et al. J Virol. 2015 Mar 15;89(6):3256-3274. PMC4337553, F10
Pathway figure: ORF57 protein cycle
